Phenylalanine biosynthesis

Organism: multiple species (generic pathway)
Source: PANTHER Pathway P02765

The biosynthesis of the aromatic amino acid phenylalanine critical for protein biosynthesis.
Website=www.biocyc.org/Ecoli/Pathways/
Reference: Biochemistry (text) Voet and Voet

Steps (the source gives no order; links and order are inferred where one step's product is used by another):

(1) State transition
Reaction: chorismate => prephenate
Catalysed by: Chorismate mutase
Where:
  Chorismate mutase: family of Arabidopsis thaliana CM3, CM1, CM2; Bacillus subtilis subsp. subtilis str. 168 aroH; Gloeobacter violaceus PCC 7421 glr2705; Neurospora crassa OR74A NCU07725; Rhodopirellula baltica SH 1 aroH; Saccharomyces cerevisiae S288C ARO7; Schizosaccharomyces pombe 972h- aro7; Streptomyces coelicolor A3(2) SCO1762
Next: step 2

(2) State transition
Reaction: prephenate => CO2 + H2O + phenylpyruvate
Catalysed by: Prephenate dehydratase
Where:
  Prephenate dehydratase: family of Aquifex aeolicus VF5 pheA; Arabidopsis thaliana ADT5, ADT6, ADT4, ADT3, ADT2; Bacillus subtilis subsp. subtilis str. 168 pheA; Bacteroides thetaiotaomicron VPI-5482 BT_3936; Deinococcus radiodurans R1 = ATCC 13939 = DSM 20539 DR_1147; Gloeobacter violaceus PCC 7421 gll0524; Leptospira interrogans serovar Lai str. 56601 pheA; Methanosarcina acetivorans C2A pheA; Rhodopirellula baltica SH 1 pheA; Saccharomyces cerevisiae S288C PHA2; Schizosaccharomyces pombe 972h- pha2; Streptomyces coelicolor A3(2) pheA; Thermotoga maritima MSB8 TM_0155
Next: step 3

(3) State transition
Reaction: glutamate + phenylpyruvate => phenylalanine + ketolgutarate
Catalysed by: Aromatic amino acid aminotransferase
Where:
  Aromatic amino acid aminotransferase: family of Escherichia coli K-12 tyrB; Pseudomonas aeruginosa PAO1 aspC